Pathway figure: Molecular mechanism of action of the FTO inhibitor 18097
Paper: RNA methylation‐related inhibitors: Biological basis and therapeutic potential for cancer therapy. Huanxiang Chen, et al. Clin Transl Med. 2024 Apr;14(4). PMC10993167, F5
Text mining of the figure suggests these Homo sapiens genes: SOCS1, IGF2BP1, GADD45A, ATG10, TIGAR, PML, TSC2, GLS2, BTG2, DDB2, BAX, EPHA2, TPP1, GPX1, MGMT, COL4A1, FOXO3, SESN1, SESN2

Caption: Molecular mechanism of action of the FTO inhibitor 18097. As a potent inhibitor of FTO, 18097 was able to increase the N6‐methyladenosine (m6A)‐modified abundance of cytokine signalling pathway suppressor 1 (SOCS1), and furthermore to increase the stability of SOCS1 by recruiting IGF2BP1 and subsequently activating the P53 pathway. In addition, 18097 inhibited cellular adipogenesis by downregulating peroxisome proliferator‐activated receptor γ (PPARγ), CCAAT/enhancer‐binding protein α (C/EBPα) and C/EBPβ
